AIM39 (SGD:S000005414)
GO-CAM causal activity model. Organism: Saccharomyces cerevisiae S288C.

Annotated activities:
- AIM39 has no recorded biological process [no data found: GO_REF:0000015]
- AIM39 has no recorded molecular function [no data found: GO_REF:0000015]
Other statements:
- AIM39 (located in cytosol) [high throughput direct assay: PMID 26928762]
- AIM39 (located in mitochondrion) [high throughput direct assay: PMID 24769239]